Possible Homo sapiens genes, matched automatically to the figure's text: AR, PC, AN
Possible Mus musculus genes, matched automatically to the figure's text: ba, Ar, pc, da

Caption: KEGG pathway maps. A Hypertrophic cardiomyopathy. B cAMP signaling pathway. C Cytokine-cytokine receptor interaction. D Apoptosis. The pink pentagrams indicate the targets
Paper: Pharmacological mechanisms of sodium-glucose co-transporter 2 inhibitors in heart failure with preserved ejection fraction. Bo Liang, et al. BMC Cardiovasc Disord. 2022;22:261. PMC9188076, F5
Pathway figure: Pharmacological mechanisms of sodium-glucose co-transporter 2 inhibitors in heart failure with preserved ejection fraction
